# mifR regulon

Organism: Pseudomonas aeruginosa PAO1
Source: Abasy Atlas

Activated targets (1):
- PA5530, MFS dicarboxylate transporter: strong evidence

Regulator gene: PA5511, DNA-binding response regulator MifR
